Caption: Mechanisms of mitochondrial dysfunction pathway and mitochondria-targeted drugs in ovarian cancer.
Paper: Mitochondrial Dysfunction Pathway Alterations Offer Potential Biomarkers and Therapeutic Targets for Ovarian Cancer. Liang Shen, et al. Oxid Med Cell Longev. 2022;2022:5634724. PMC9045977, F4
Pathway figure: Mitochondrial Dysfunction Pathway Alterations Offer Potential Biomarkers and Therapeutic Targets for Ovarian Cancer
